VTC2 cycle

Source: MetaCyc pathway diagram

Processes:
1. α-D-mannose 1-phosphate + GDP-β-L-galactose => GDP-α-D-mannose + β-L-galactose 1-phosphate
   catalysed by: GDP-L-galactose phosphorylase
2. GDP-β-L-galactose <=> GDP-α-D-mannose
   catalysed by: GDP-mannose 3,5-epimerase 1 (needs or is activated by NAD+, NADP+) (inhibited by GDP); GDP-D-mannose-3,5-epimerase (needs or is activated by NADP+, NAD+) (inhibited by L-galactono-1,4-lactone, NADH, GDP, GDP-L-fucose, GDP-α-D-glucose, L-ascorbate, NADPH)

Identifier: PWY4FS-12
